a trans-delta2-cis,cis-delta19,31-C50:3-[acp] (cpd28625) in ModelSEED biochemistry

formula C64H118N3O9PR2S, charge 0; SMILES *[NH2+][C@@H](COP(=O)([O-])OCC(C)(C)[C@@H](O)C(=O)NCCC(=O)NCCSC(=O)/C=C/CCCCCCCCCCCCCCC/C=C\CCCCCCCCCC/C=C\CCCCCCCCCCCCCCCCCC)C(*)=O

Synonyms: trans-D2-cis-cis-D19-31-C50-3-ACPs

MetaCyc trans-D2-cis-cis-D19-31-C50-3-ACPs

Formed in:
- a cis,cis-delta19,31-3-hydroxyC50:2-[acp] <=> H2O + a trans-delta2-cis,cis-delta19,31-C50:3-[acp] (rxn26533)
Consumed in:
- NADH + H+ + a trans-delta2-cis,cis-delta19,31-C50:3-[acp] <=> NAD + a cis,cis-delta19,31-C50:2-[acp] (rxn26537, EC 1.3.1.10)